SynGO synapse annotation of Sh3gl1
GO-CAM causal activity model. Organism: Rattus norvegicus.
Rationale: Fig.2: "Endophilin 2, 3 and Arc Localize to Post-synaptic Sites with GluR1 in Hippocampal Neurons" - "By contrast, endophilin 2 gold particles were enriched in both the pre- and postsynaptic compartments, and were prominent over the PSD and in the lateral margins of dendritic spines." - " Vesicular structures containing endophilin 2 and 3 gold particles were present in both the spine and along microtubules in dendrites". Experimental description: - Species of neurons not stated in the paper, but traced back to PMID:861729: "Rat hippocampal neurons in dispersed cell culture"
Gene products: Sh3gl1

Annotated activities:
1. activity of Sh3gl1 [electron microscopy, immunodetection assay: PMID 17088211]
   occurs in: presynapse (part of glutamatergic synapse (part of hippocampal formation)) [PMID 17088211]